STYXL2
Organism: Homo sapiens
Identifier: Q5VZP5
Protein name: Serine/threonine/tyrosine-interacting-like protein 2

Regulation collected from pathway and interaction resources:
- AR (Androgen receptor) regulates transcription of STYXL2 [HTRIdb; PMID 20610535]
- FOXP3 (Forkhead box protein P3) regulates transcription of STYXL2 [HTRIdb; PMID 20554955]

Intercellular roles and location: intracellular, transmembrane